Kinetic measurements of one enzymatic reaction
Human immunodeficiency virus: HIV-1 retropepsin (EC 3.4.23.16).
  forward direction; rate law Michaelis-Menten; recombinant; pH 5.6, 37 °C; Km(Lys-Ile-Val-Lys-Cys-Phe-Phe-Cys-Gly-Lys) 2e-05 M, kcat/Km(Lys-Ile-Val-Lys-Cys-Phe-Phe-Cys-Gly-Lys) 5.96e+04 M^-1 s^-1, concentration(Lys-Ile-Val-Lys-Cys-Phe-Phe-Cys-Gly-Lys) 2e-05 to 0.002 M, kcat 0.9 s^-1

Reaction: Lys-Ile-Val-Lys-Cys-Phe-Phe-Cys-Gly-Lys + H2O <-> Phe-Cys-Gly-Lys + Lys-Ile-Val-Lys-Cys-Phe (SABIO-RK)